STE18 (SGD:S000003846)
GO-CAM causal activity model. Organism: Saccharomyces cerevisiae S288C.

Annotated activities:
- STE18 has G-protein beta-subunit binding; input STE4 [physical interaction: PMID 8417317]
- STE18 acts in pheromone response MAPK cascade [genetic interaction: PMID 2107073]
- STE18 has protein binding; input AKR1 [physical interaction: PMID 8649369]
Other statements:
- STE18 (located in cell periphery) [high throughput direct assay: PMID 26928762]
- STE18 (located in cytoplasm) [direct assay: PMID 8995254]
- STE18 (located in plasma membrane) [direct assay: PMID 8995254]
- STE18 (part of Cdc24p-Far1p-Gbetagamma complex) [direct assay: PMID 10087263]
- STE18 (part of G-protein beta/gamma-subunit complex) [genetic interaction: PMID 8417317]
- STE18 (part of heterotrimeric G-protein complex) [mutant phenotype: PMID 2105453]